MNXR202131: reaction in the MetaNetX namespace

Reaction: UDP-N-acetyl-alpha-D-galactosamine (MNXM1100890) [side 1] + UDP-alpha-D-galactose (MNXM1104754) [side 2] = UDP-N-acetyl-alpha-D-galactosamine (MNXM1100890) [side 2] + UDP-alpha-D-galactose (MNXM1104754) [side 1]
Mass and charge balanced. Transport between compartments.

The same reaction in each source database:
- Rhea 74607: UDP-N-acetyl-alpha-D-galactosamine(out) + UDP-alpha-D-galactose(in) = UDP-N-acetyl-alpha-D-galactosamine(in) + UDP-alpha-D-galactose(out)
